Candidate Homo sapiens genes, from OCR of the figure and alias matching: TLR4, TLR5, TLR9, TLR7, IL1R1, TLR1, TLR2, TLR6, TLR3, TLR8, TLR10, MYD88, FADD, FAS, TNFRSF1A, JAK2, IL1A, SYK, LCK, JAK1, CD8A, TNF, IFNAR1, IL6ST, IL10RA, IL10, IL6, IFNB1, HLA-A, IL1RAP, CD80, IFNG

Caption: TLR-mediated innate immune signaling pathway. TLR-mediated innate immune-associated signaling pathway inferred by BowTieBuilder. Membrane-bound TLR-proteins are depicted at the top, TFs are depicted at the bottom and the inferred proteins are depicted in-between. The proteins MyD88 and FADD are both in the core module and considered to be essential to this signaling pathway.
Paper: BowTieBuilder: modeling signal transduction pathways. Jochen Supper, et al. BMC Syst Biol. 2009;3:67-67. PMC2712453, F6
Pathway figure: TLR-mediated innate immune signaling pathway
